Trim41 (MGI:MGI:2384814)
GO-CAM causal activity model. Organism: Mus musculus.

Annotated activities:
- Trim41 has protein binding; input Prkcb [physical interaction: PMID 17893151]